Organism: Bacillus subtilis 168
Source: DBTBS 4.1
Positions: relative to the transcription start

Repressed targets (8):
Operon comGABCDEFG-yqzE
  - comGA, membrane associated ATPase of the pilin platform for DNA competence: SigA promoter, Ogura M & Tanaka T (2000): DB RG
  - comGB, membrane pilin platform component of the DNA transport machinery
  - comGC, pilin-like component of the DNA transport membrane pilin platform
  - comGD, membrane component of the DNA transport pilin platform
  - comGE, component of the DNA transport pilin platform
  - comGF, component of the DNA transport pilin platform
  - comGG, component of the DNA transport pilin platform
  - yqzE

Regulon: ComZ regulon
None
Regulator gene: putative late competence gene
